Organism: Desulfovibrio magneticus RS-1
Source: RegPrecise 3
Regulator type: RNA regulatory element
Size: 1 genes in 1 operons
Method: comparative genomics reconstruction; positions are relative to the first gene's start codon

Regulated operons:
Operon ydaO
  Element: CTCGCCCTACGTCGA... at -440 (score 75.1)
  ydaO (DMR_44700): putative metabolite transporter, COG0531

Regulon: ydaO-yuaA regulon
Biological process: Cell wall metabolism; Osmotic stress response
Regulator family: RF00379
Regulog: ydaO-yuaA - Desulfovibrionales
